Ligand: Cntn3
Organism: Mus musculus
Protein name: Contactin-3

Receptors in cell-cell communication lists:
- Ptprg (Receptor-type tyrosine-protein phosphatase gamma): listed by ConnectomeDB2025, LIANA mouse consensus; PMID 20133774
- App (Amyloid-beta precursor protein): listed by ConnectomeDB2025; PMID 31318883